Curated chemical-gene interactions, Comparative Toxicogenomics Database
Organism: Mus musculus

The compound results in increased expression of mRNA:
- Fos, Ngf (PMID 10407097)

Interactions in context:
- the compound inhibits the reaction [4-nitrobenzaldehyde affects the reduction of AKR7A5 protein] (PMID 12604212)
- GSTA3 protein results in increased glutathionylation of the compound (PMID 21876218)
- GSTM1 protein affects the metabolism of the compound (PMID 12069689)
- GSTM7 protein affects the metabolism of the compound (PMID 12069689)
- [NFE2L2 affects the susceptibility to sulforaphane] which affects the susceptibility to the compound (PMID 19303893)
- NFE2L2 protein promotes the reaction [sulforaphane results in decreased susceptibility to the compound] (PMID 20932822)

Compound: Ethacrynic Acid (MeSH D004976)
